Reaction class: C1a-C1a:C1z+*-*+C2c:*-*; C1x-C1b:C1y+*-*+O2b:C1z-C2b; C1x-C2b:*-*:C1x+C2y-C1b+C2c; C1y-C2b:C1x-*:C1x+C2c-C1b+C2c; C1y-C2c:*-*:C1a+C1x+C1z-C1a+C1b+C2b; C1z-C2b:C1a+C2y-*+*:C1x+C1y-C1b+C2c; C2a-C1a:*-*:C2c-C2c; C2x-C1b:*-*:C1x+C2y-C1b+C2c; C2y-C2c:C1z+*-*+C1a:C1x+C2x-C2b+C1b
KEGG reaction class RC00691 (atom-type changes at the reaction centre, the different atoms and the matched atoms)

Substrate-product pairs
* trans,trans-Farnesyl diphosphate / Aristolochene
* trans,trans-Farnesyl diphosphate / 5-Epiaristolochene

Reactions
* trans,trans-Farnesyl diphosphate <=> Aristolochene + Diphosphate (R02307)
* trans,trans-Farnesyl diphosphate <=> 5-Epiaristolochene + Diphosphate (R09574)

Pathways
* Sesquiterpenoid and triterpenoid biosynthesis (rn00909)
* Metabolic pathways (rn01100)
* Biosynthesis of secondary metabolites (rn01110)

Orthologs
* aristolochene synthase [EC:4.2.3.9] (K14180)
* 5-epiaristolochene/(+)-2-epi-prezizaene/(-)-alpha-cedrene synthase [EC:4.2.3.61 4.2.3.226 4.2.3.227] (K15804)
